Pathway figure: Biosynthetic pathway of eumelanin and pheomelanin
Paper: Elucidation of Melanogenesis Cascade for Identifying Pathophysiology and Therapeutic Approach of Pigmentary Disorders and Melanoma. Tokimasa Hida, et al. Int J Mol Sci. 2020 Sep;21(17):6129. PMC7503925, F3

Caption: Biosynthetic pathway of eumelanin and pheomelanin. Eumelanin and pheomelanin begin with the common pathway by converting tyrosine to Dopa and subsequently Dopa to dopaquinone. Tyrosinase interacts with two tyrosinase related proteins, TYRP1 and TYRP2 or dopachrome tautomerase (DCT) to form eumelanin pigments. On the other hand, cysteine is incorporated into dopaquinone to form cysteinyldopa which is then converted to benzothiazine metabolites to form pheomelanin pigments. Dopaquinone obtained by tyrosinase oxidation is a highly reactive intermediate, and in the absence of thiol compounds, it undergoes intramolecular cyclization, leading eventually to the production of eumelanin. However, the intervention of thiols, such as cysteine, with this process gives rise to the thiol adducts. Further oxidation of these cysteinyldopa isomers leads to the production of pheomelanin. In reality, most of the melanin pigments present in the hair and skin, and in melanomas may not be homopolymers of a single monomer unit, but rather they are complex heteropolymers made up of both eumelanin and pheomelanin building blocks.
